COX5B: innate immunity interactions
Curated in InnateDB. Organism: Homo sapiens.

COX5B interacts with ATG5 (physical association). anti tag coimmunoprecipitation, epithelial cell, embryonic kidney cell line, PMID 23308066
ELANE interacts with COX5B (physical association). two hybrid, PMID 19506020
MAVS interacts with COX5B (physical association). anti tag coimmunoprecipitation, epithelial cell, embryonic kidney cell line, PMID 23308066
TRIM23 interacts with COX5B (physical association). two hybrid, PMID 21516116; two hybrid, PMID 25416956